4alpha-formyl-4beta-methyl-5alpha-cholesta-8,24-dien-3beta-ol (cpd24504) in ModelSEED biochemistry

formula C29H46O2, charge 0, mass 426.0; SMILES CC(C)=CCC[C@@H](C)[C@H]1CC[C@H]2C3=C(CC[C@]12C)[C@@]1(C)CC[C@H](O)[C@@](C)(C=O)[C@@H]1CC3; InChIKey GFGANDKVOKQAGH-WKYRUEGDSA-N

Synonyms: (3beta,4alpha,5alpha)-3-hydroxy-4-methylcholesta-8,24-diene-4-carbaldehyde; 3beta-hydroxy-4-methyl-5alpha-cholesta-8,24-diene-4alpha-carbaldehyde; 4alpha-formyl-4-methylzymosterol; 4beta-methylzymosterol-4alpha-carbaldehyde

MetaCyc CPD-4576; ChEBI 87287

Formed in:
- O2 + H+ + 4alpha-hydroxymethyl-4beta-methyl-5alpha-cholesta-8,24-dien-3beta-ol + NADH-P-OR-NOP <=> 2 H2O + 4alpha-formyl-4beta-methyl-5alpha-cholesta-8,24-dien-3beta-ol + NAD-P-OR-NOP (rxn26908, EC 1.14.13.72)
- NADPH + O2 + H+ + 4alpha-hydroxymethyl-4beta-methyl-5alpha-cholesta-8,24-dien-3beta-ol => 2 H2O + NADP + 4alpha-formyl-4beta-methyl-5alpha-cholesta-8,24-dien-3beta-ol (rxn26909, EC 1.14.13.72)
- NADH + O2 + 4alpha-hydroxymethyl-4beta-methyl-5alpha-cholesta-8,24-dien-3beta-ol <=> NAD + 4alpha-formyl-4beta-methyl-5alpha-cholesta-8,24-dien-3beta-ol (rxn31036)
- NADPH + O2 + 4alpha-hydroxymethyl-4beta-methyl-5alpha-cholesta-8,24-dien-3beta-ol <=> NADP + 4alpha-formyl-4beta-methyl-5alpha-cholesta-8,24-dien-3beta-ol (rxn31037)
- NADH + O2 + H+ + 4alpha-hydroxymethyl-4beta-methyl-5alpha-cholesta-8,24-dien-3beta-ol => 2 H2O + NAD + 4alpha-formyl-4beta-methyl-5alpha-cholesta-8,24-dien-3beta-ol (rxn37510, EC 1.14.13.72)
- O2 + 2 H+ + 4alpha-hydroxymethyl-4beta-methyl-5alpha-cholesta-8,24-dien-3beta-ol + 2 FERROCYTOCHROME-B5 <=> 2 H2O + 4alpha-formyl-4beta-methyl-5alpha-cholesta-8,24-dien-3beta-ol + 2 FERRICYTOCHROME-B5 (rxn47706)
- O2 + 2 H+ + 4alpha-hydroxymethyl-4beta-methyl-5alpha-cholesta-8,24-dien-3beta-ol + 2 Fe(II)-[cytochrome b5] <=> 2 H2O + 4alpha-formyl-4beta-methyl-5alpha-cholesta-8,24-dien-3beta-ol + 2 Fe(III)-[cytochrome b5] (rxn52397)
Consumed in:
- O2 + 4alpha-formyl-4beta-methyl-5alpha-cholesta-8,24-dien-3beta-ol + NADH-P-OR-NOP <=> H2O + 4alpha-Methylzymosterol-4-carboxylate + NAD-P-OR-NOP (rxn26917, EC 1.14.13.72)
- NADPH + O2 + 4alpha-formyl-4beta-methyl-5alpha-cholesta-8,24-dien-3beta-ol => H2O + NADP + 4alpha-Methylzymosterol-4-carboxylate (rxn26918, EC 1.14.13.72)
- NADH + O2 + 4alpha-formyl-4beta-methyl-5alpha-cholesta-8,24-dien-3beta-ol => H2O + NAD + 4alpha-Methylzymosterol-4-carboxylate (rxn31038, EC 1.14.13.72)
- O2 + H+ + 4alpha-formyl-4beta-methyl-5alpha-cholesta-8,24-dien-3beta-ol + 2 FERROCYTOCHROME-B5 <=> H2O + 4alpha-Methylzymosterol-4-carboxylate + 2 FERRICYTOCHROME-B5 (rxn43309)
- O2 + H+ + 4alpha-formyl-4beta-methyl-5alpha-cholesta-8,24-dien-3beta-ol + 2 Fe(II)-[cytochrome b5] <=> H2O + 4alpha-Methylzymosterol-4-carboxylate + 2 Fe(III)-[cytochrome b5] (rxn52398)